SynGO synapse annotation of Nos1
GO-CAM causal activity model. Organism: Mus musculus.
Rationale: Fig 5, in the calyx of Hell synapses NO Reduces Synaptic Strength by Depressing Postsynaptic AMPAR and NMDAR Literal: "Patch-clamp recordings from innervated MNTB neurons exhibited calyceal EPSCs with a mean amplitude of 7.9 nA at the holding potential of -60 mV. NO donors (SNP, 100 mM or DEA, 100 mM) suppressed the evoked AMPAR-mediated EPSCs by 35% ± 4% (n = 7) and slowed the decay kinetics from 0.37 ± 0.07 ms to 0.86 ± 0.2 ms (HP = -60 mV, 37C, Figures 5A-5D). Similar observations were made for NMDAR-mediated currents with a mean amplitude of 1.8 nA (HP = +50 mV, Figures 5B-5D). The inhibition of both the AMPAR- and NMDAR-mediated EPSCs was mimicked by an SSP, and this was blocked by perfusion with the nNOS antagonist 1400W (10 mM). Although some of these changes could be mediated by either presynaptic or postsynaptic mechanisms, examination of spontaneous miniature EPSCs (mEPSC) in MNTB neurons clearly shows a postsynaptic mechanism. NO donors had no significant effect on release probability, since mEPSC frequencies were unchanged on perfusion of SNP (fcontrol = 7.0 ± 2.9 Hz; fNO = 6.6 ± 3.8 Hz, n = 5). But mEPSC amplitudes were reduced by 27.2% ± 2.3% and their decay kinetics slowed to a similar extent as for evoked EPSCs (mEPSCControl = -73.7 ± 4.8 pA; mEPSCNO = -53.7 ± 4.2 pA; tControl = 0.34 ± 0.02 ms; tNO = 0.51 ± 0.01 ms; HP = -60 mV, p < 0.05, paired Student's t test, n = 5; Figures 5E and 5F). Data from the same neuron showed identical changes for evoked EPSCs and mEPSCs on SNP application (inset, Figure 5E). Mean data show comparable significant changes (inset, Figure 5F) and in a further three cases synaptic stimulation with an SSP caused a similar 34.9% ± 11.3% reduction in mEPSC amplitudes. The equivalent depression of amplitude and slowed time course for both miniature and evoked EPSCs is incompatible with a presynaptic mechanism but is consistent with a postsynaptic modulation of AMPAR and NMDAR and is similar to that reported for AMPAR in the hippocampus (Lei et al., 2000). These results confirm that NO has multiple postsynaptic sites of modulatory action: it suppresses postsynaptic Kv3 potassium channels and reduces and slows the evoked calyceal EPSC. Fig. 8, activity-dependent changes in the calyx of Hell synapses are absent in NOS1 KO mouse Literal: "Whole-cell patch recordings were made from five MNTB neurons receiving calyceal inputs in brain slices from the KN2 mouse (Gyurko et al., 2002). The synaptic inputs were of similar magnitude to control animals (10.9 ± 1.1 nA, -60 mV, n = 5, data not shown). Outward potassium currents were also of similar magnitude to normal animals (Figure 8A, open triangles) and were sensitive to 3 mM TEA (data not shown). The outward current was unaffected by delivery of a SSP (open squares), and no change was observed in AP half-width following a SSP (Figure 8B). Furthermore, delivery of short synaptic trains (300 Hz, 150 ms) always generated postsynaptic APs, and this too was unaffected by a prior SSP (Figure 8C). In one case, application of an NO-donor after a negative SSP response, suppressed outward K+ currents, EPSCs, and broaden AP half-width, confirming that downstream components of the signaling pathway were otherwise intact in the KO animal." 8/11/2017 Pim - In this paper, NO (produced by nNOS) is shown to act as a volumentransmitter released from postsynapses to influcence the properties of ion channels localized in the postsynapse of neighboring synapses. Presynaptic changes in SV release could not be observed.. Experimental description: Mouse brains are used for the electrophysiological experiments. Literal from M&M: "In Vitro Preparations CBA/CaJ and KN2 (Gyurko et al., 2002) mice aged P10-P35 were killed by decapitation in accordance with the UK Animals (Scientific Procedures) Act 1986, and brainstem slices containing the superior olivary complex (SOC) were prepared as previously described (Barnes-Davies and Forsythe, 1995)."

Annotated activities:
1. activity of Nos1 [PMID 19038221]
   part of: regulation of postsynaptic membrane potential (occurs in calyx of Held) [PMID 19038221]

Gene products: Nos1